Reaction: thiosulfate + a quinol = hydrogen sulfide + Quinone + sulfite
Not balanced or not checked.
Compounds:
- thiosulfate (MNXM1094289; chebi:33542), HO3S2, charge -1, SMILES [H]SS(=O)(=O)[O-]
- a quinol (MNXM4100; metacycM:Reduced-Quinones), C6H2O2*4, charge 0, SMILES [*]C1=C([*])C(O)=C([*])C([*])=C1O
- hydrogen sulfide (MNXM1366460; chebi:29919), HS, charge -1, SMILES [H][S-]
- Quinone (MNXM1776; keggC:C15602)
- sulfite (MNXM726339; chebi:17359), O3S, charge -2, SMILES O=S([O-])[O-]

The same reaction in each source database:
- KEGG: Sulfite + Hydrogen sulfide + Quinone <=> Thiosulfate + Hydroquinone

Names: sulfite,hydrogen sulfide:quinone oxidoreductase; thiosulfate reductase (quinone)
EC numbers: 1.8.5.5 (thiosulfate reductase (quinone))
Source identifiers: KEGG R11488
MetaNetX MNXR114782
